RTKI cpd
Rattus norvegicus, Comparative Toxicogenomics Database, MeSH C101044

RTKI cpd results in decreased expression of mRNA:
- Bcl2l1, Mcl1 (PMID 18371937)
- Hbegf (PMID 22048644)
- Runx2 (PMID 20197312)

RTKI cpd results in decreased expression of protein:
- Bcl2l1, Gclc, Mcl1 (PMID 18371937)
- Hbegf (PMID 22048644)

RTKI cpd results in decreased activity of protein:
- Egfr (PMID 15574683)

RTKI cpd results in increased expression of mRNA:
- Nox4 (PMID 18371937)

Interactions in context:
- RTKI cpd inhibits the reaction [estradiol-17 beta-glucuronide affects the localization of and results in decreased activity of ABCC2 protein] (PMID 25813982)
- RTKI cpd inhibits the reaction [Aldosterone results in increased expression of ACE mRNA] (PMID 15932931)
- RTKI cpd inhibits the reaction [AGT protein promotes the reaction [SP1 protein binds to TGFB1 promoter]] (PMID 25398788)
- RTKI cpd inhibits the reaction [AGT protein results in increased expression of SP1 mRNA] (PMID 25398788)
- RTKI cpd inhibits the reaction [AGT protein results in increased phosphorylation of AKT1 protein] (PMID 15849355, 25398788)
- RTKI cpd inhibits the reaction [AGT protein results in increased phosphorylation of and results in increased activity of EGFR protein] (PMID 15849355)
- RTKI cpd inhibits the reaction [AGT protein results in increased phosphorylation of EGFR protein] (PMID 25398788)
- RTKI cpd inhibits the reaction [Cadmium Chloride results in increased phosphorylation of AKT1 protein] (PMID 19233221)
- RTKI cpd inhibits the reaction [EGF protein results in increased phosphorylation of AKT1 protein] (PMID 15849355)
- RTKI cpd inhibits the reaction [hexabromocyclododecane promotes the reaction [FSHB protein results in increased phosphorylation of AKT1 protein]] (PMID 24071787)
- RTKI cpd inhibits the reaction [Zinc Sulfate results in increased phosphorylation of AKT1 protein] (PMID 19946718)
- RTKI cpd results in increased expression of and results in increased activity of BAX protein (PMID 18371937)
- RTKI cpd promotes the reaction [Cadmium Chloride results in increased cleavage of CASP3 protein] (PMID 19233221)
- RTKI cpd inhibits the reaction [Metribolone results in increased phosphorylation of CREB1 protein] (PMID 17272394)
- RTKI cpd inhibits the reaction [Doxorubicin results in increased expression of EDN1 mRNA] (PMID 17974986)
- RTKI cpd inhibits the reaction [EGFR protein affects the reaction [EDN1 protein results in increased phosphorylation of MAPK1 protein]] (PMID 16261333)
- RTKI cpd inhibits the reaction [EGFR protein affects the reaction [EDN1 protein results in increased phosphorylation of MAPK3 protein]] (PMID 16261333)
- RTKI cpd inhibits the reaction [EGF protein results in increased activity of MAPK1 protein] (PMID 10516208)
- RTKI cpd inhibits the reaction [EGF protein results in increased activity of MAPK3 protein] (PMID 10516208)
- RTKI cpd inhibits the reaction [EGF protein results in increased susceptibility to Desoxycorticosterone] (PMID 11751714)
- RTKI cpd inhibits the reaction [Cadmium Chloride results in increased phosphorylation of EGFR protein] (PMID 19233221)
- RTKI cpd inhibits the reaction [estradiol-17 beta-glucuronide results in increased phosphorylation of and results in increased activity of EGFR protein] (PMID 25813982)
- RTKI cpd inhibits the reaction [LHB protein results in increased phosphorylation of EGFR protein] (PMID 15459120)
- RTKI cpd inhibits the reaction [sodium arsenite promotes the reaction [SHC1 protein modified form binds to EGFR protein binds to GRB protein]] (PMID 9710602)
- RTKI cpd inhibits the reaction [sodium arsenite results in increased phosphorylation of EGFR protein] (PMID 9710602)
- [RTKI cpd results in decreased activity of EGFR protein] inhibits the reaction [Genistein results in increased secretion of Testosterone] (PMID 19059320)
- RTKI cpd inhibits the reaction [Asbestos, Crocidolite results in increased expression of FOS mRNA] (PMID 10516208)
- RTKI cpd inhibits the reaction [sodium arsenite results in increased expression of FOS mRNA] (PMID 9710602)
- RTKI cpd inhibits the reaction [FSHB protein results in increased phosphorylation of MAPK1 protein] (PMID 24071787)
- RTKI cpd inhibits the reaction [FSHB protein results in increased phosphorylation of MAPK3 protein] (PMID 24071787)
- RTKI cpd inhibits the reaction [hexabromocyclododecane inhibits the reaction [FSHB protein results in increased expression of LHCGR mRNA]] (PMID 24071787)
- RTKI cpd inhibits the reaction [hexabromocyclododecane promotes the reaction [FSHB protein results in increased phosphorylation of MAPK1 protein]] (PMID 24071787)
- RTKI cpd inhibits the reaction [hexabromocyclododecane promotes the reaction [FSHB protein results in increased phosphorylation of MAPK3 protein]] (PMID 24071787)
- RTKI cpd promotes the reaction [FSHB protein results in increased expression of LHCGR mRNA] (PMID 24071787)
- Doxorubicin promotes the reaction [RTKI cpd results in decreased expression of GCLC protein] (PMID 18371937)
- RTKI cpd inhibits the reaction [GNAQ protein promotes the reaction [Phenylephrine results in increased expression of NPPA protein]] (PMID 14676212)
- RTKI cpd inhibits the reaction [[1-(4-(6-bromobenzo(1,3)dioxol-5-yl)-3a,4,5,9b-tetrahydro-3H-cyclopenta(c)quinolin-8-yl)ethanone binds to and results in increased activity of GPER1 protein] which results in increased expression of SLC1A2 protein] (PMID 22645130)
- RTKI cpd inhibits the reaction [LHB protein results in increased expression of HAS2 mRNA] (PMID 15459120)
- RTKI cpd inhibits the reaction [sodium arsenite results in increased expression of JUN mRNA] (PMID 9710602)
- RTKI cpd inhibits the reaction [LHB protein results in increased expression of PTGS2 mRNA] (PMID 15459120)
- RTKI cpd inhibits the reaction [LHB protein results in increased expression of TNFAIP6 mRNA] (PMID 15459120)
- RTKI cpd inhibits the reaction [Oleylethanolamide results in increased phosphorylation of MAP2K1 protein] (PMID 16269455)
- RTKI cpd inhibits the reaction [Oleylethanolamide results in increased phosphorylation of MAP2K2 protein] (PMID 16269455)
- RTKI cpd inhibits the reaction [7-ketocholesterol results in increased phosphorylation of MAPK1 protein] (PMID 20466046)
- RTKI cpd inhibits the reaction [Cadmium Chloride results in increased phosphorylation of MAPK1 protein] (PMID 19233221)
- RTKI cpd inhibits the reaction [cholesterol alpha-oxide results in increased phosphorylation of MAPK1 protein] (PMID 20466046)
- RTKI cpd inhibits the reaction [Doxorubicin results in increased phosphorylation of and results in increased activity of MAPK1 protein] (PMID 15843167)
- RTKI cpd inhibits the reaction [Hydrogen Peroxide results in increased activity of MAPK1 protein] (PMID 15574683)
- RTKI cpd inhibits the reaction [Metribolone results in increased phosphorylation of MAPK1 protein] (PMID 17272394)
- RTKI cpd inhibits the reaction [Oleylethanolamide results in increased phosphorylation of MAPK1 protein] (PMID 16269455)
- RTKI cpd inhibits the reaction [Phenylephrine results in increased phosphorylation of and results in increased activity of MAPK1 protein] (PMID 14676212)
- RTKI cpd inhibits the reaction [sodium arsenite results in increased phosphorylation of and results in increased activity of MAPK1 protein] (PMID 9710602)
- RTKI cpd inhibits the reaction [Uridine Triphosphate results in increased phosphorylation of and results in increased activity of MAPK1 protein] (PMID 14676212)
- RTKI cpd inhibits the reaction [Zinc Sulfate results in increased phosphorylation of MAPK1 protein] (PMID 19946718)
- RTKI cpd inhibits the reaction [7-ketocholesterol results in increased phosphorylation of MAPK3 protein] (PMID 20466046)
- RTKI cpd inhibits the reaction [Cadmium Chloride results in increased phosphorylation of MAPK3 protein] (PMID 19233221)
- RTKI cpd inhibits the reaction [cholesterol alpha-oxide results in increased phosphorylation of MAPK3 protein] (PMID 20466046)
- RTKI cpd inhibits the reaction [Doxorubicin results in increased phosphorylation of and results in increased activity of MAPK3 protein] (PMID 15843167)
- RTKI cpd inhibits the reaction [Hydrogen Peroxide results in increased activity of MAPK3 protein] (PMID 15574683)
- RTKI cpd inhibits the reaction [Metribolone results in increased phosphorylation of MAPK3 protein] (PMID 17272394)
- RTKI cpd inhibits the reaction [Oleylethanolamide results in increased phosphorylation of MAPK3 protein] (PMID 16269455)
- RTKI cpd inhibits the reaction [Phenylephrine results in increased phosphorylation of and results in increased activity of MAPK3 protein] (PMID 14676212)
- RTKI cpd inhibits the reaction [sodium arsenite results in increased phosphorylation of and results in increased activity of MAPK3 protein] (PMID 9710602)
- RTKI cpd inhibits the reaction [Uridine Triphosphate results in increased phosphorylation of and results in increased activity of MAPK3 protein] (PMID 14676212)
- RTKI cpd inhibits the reaction [Zinc Sulfate results in increased phosphorylation of MAPK3 protein] (PMID 19946718)
- RTKI cpd inhibits the reaction [Hydrogen Peroxide results in increased activity of MAPK8 protein] (PMID 15574683)
- RTKI cpd inhibits the reaction [7-ketocholesterol results in increased phosphorylation of MTOR protein] (PMID 20466046)
- RTKI cpd inhibits the reaction [cholesterol alpha-oxide results in increased phosphorylation of MTOR protein] (PMID 20466046)
- Doxorubicin promotes the reaction [RTKI cpd results in increased expression of NOX4 mRNA] (PMID 18371937)
- RTKI cpd inhibits the reaction [Hydrogen Peroxide results in increased phosphorylation of SHC1 protein alternative form] (PMID 19168439)
- RTKI cpd inhibits the reaction [Norepinephrine results in increased phosphorylation of SHC1 protein alternative form] (PMID 19168439)
- RTKI cpd inhibits the reaction [sodium arsenite results in increased phosphorylation of SHC1 protein] (PMID 9710602)
- RTKI cpd inhibits the reaction [2,3-bis(4-hydroxyphenyl)-propionitrile results in increased expression of SLC1A2 protein] (PMID 24782323)
- RTKI cpd inhibits the reaction [4,4',4''-(4-propyl-((1)H)-pyrazole-1,3,5-triyl) tris-phenol results in increased expression of SLC1A2 protein] (PMID 24782323)
- RTKI cpd inhibits the reaction [Raloxifene Hydrochloride results in increased expression of SLC1A2 mRNA] (PMID 24782323)
- RTKI cpd inhibits the reaction [Raloxifene Hydrochloride results in increased expression of SLC1A2 protein] (PMID 24782323)
- RTKI cpd inhibits the reaction [estradiol-17 beta-glucuronide results in increased phosphorylation of and results in increased activity of SRC protein] (PMID 25813982)
- RTKI cpd inhibits the reaction [Glucose results in increased activity of and results in increased cleavage of SREBF1 protein] (PMID 22031849)

Effects on cell and tissue processes:
- RTKI cpd inhibits the reaction [Atrazine promotes the reaction [CGA protein results in increased androgen biosynthetic process]], in Leydig Cells, Cells, Cultured (PMID 27554787)
- [Doxorubicin co-treated with RTKI cpd] results in increased apoptotic process, in Cell Line, Tumor, Liver (PMID 18371937)
- RTKI cpd inhibits the reaction [Asbestos, Crocidolite results in increased apoptotic process], in Pleura, Epithelium, Cells, Cultured (PMID 10516208)
- S-ethyl glutathione inhibits the reaction [[Doxorubicin co-treated with RTKI cpd] results in increased apoptotic process], in Cell Line, Tumor, Liver (PMID 18371937)
- RTKI cpd affects cell cycle, in Cell Line, Tumor, Liver (PMID 18371937)
- [Doxorubicin co-treated with RTKI cpd] results in decreased cell population proliferation, in Cell Line, Tumor, Liver (PMID 18371937)
- RTKI cpd inhibits the reaction [NRG1 protein inhibits the reaction [Diethylhexyl Phthalate results in increased negative regulation of cell population proliferation]], in Heart, Myocytes, Cardiac, Cell Line (PMID 35716406)
- RTKI cpd inhibits the reaction [NRG1 protein inhibits the reaction [Diethylhexyl Phthalate results in increased positive regulation of cell death]], in Heart, Myocytes, Cardiac, Cell Line (PMID 35716406)
- RTKI cpd promotes the reaction [Epinephrine results in increased positive regulation of CREB transcription factor activity], in PC12 Cells (PMID 17680988)
- RTKI cpd inhibits the reaction [Asbestos, Crocidolite results in increased positive regulation of DNA-binding transcription factor activity], in Pleura, Epithelial Cells, Cells, Cultured (PMID 26368632)
- RTKI cpd results in decreased positive regulation of reactive oxygen species biosynthetic process, in Aorta, Tunica Media (PMID 14656924)
